Pb, Cd, and As neurotoxicants’ exposures, bodily distribution, and transport to brain
Understanding the contribution of toxicant exposures to Alzheimer’s disease and related dementias. Gareth R. Howell, et al. Curr Opin Neurobiol. 2026 Jun;98(NA). PMC13266488, F2

1° route: ingestion (1), contaminated water, food. 2° route: inhalation (2), particulates. Transport via blood (3,4), brain uptake (5,6; via blood–brain barrier, BBB; blood-CSF barrier, BCB). Toxicants localize/persist in discrete regions of brain (toxicant-specific long-term retention). Minor olfactory uptake pathway (Cdand As). Gd exposure is exclusively iatrogenic (Gd-based MRI contrast, i.v.). Pb, Cd, and As are potent neurotoxins that harm brain development, structure, and function. All three modulate canonical AD pathways. However, the mechanisms underpinning Pb, Cd, and As uptake, distribution, retention, toxicity, and AD-linked dependencies (sex, age, genotype, neurodevelopment, Fe status, etc.) are poorly understood. Courtesy of Lee Goldstein, M.D., PhD., Boston University School of Medicine. AD, Alzheimer’s disease; MRI, magnetic resonance imaging
